chemotaxis protein CheZ (cheZ, PA1457)

Organism: Pseudomonas aeruginosa PAO1
Location: Cytoplasmic
General function: regulation of chemotaxis, chemotaxis, bacterial-type flagellum-dependent swarming motility
Specific function: catalytic activity